Curated chemical-gene interactions, Comparative Toxicogenomics Database
Organism: Homo sapiens

Effects on cell and tissue processes:
- Quercetin inhibits the reaction [the compound results in increased positive regulation of reactive oxygen species biosynthetic process], in Myeloid Progenitor Cells, Cell Line, Tumor (PMID 25293876)
- the compound results in increased positive regulation of reactive oxygen species biosynthetic process, in Myeloid Progenitor Cells, Cell Line, Tumor (PMID 25293876)

Compound: tert-butyl peroxide (MeSH C000602361)
